Hydrogen sulfide biosynthesis in Saccharomyces bayanus (Yeast) (Saccharomyces uvarum x Saccharomyces eubayanus)

Class: Sulfur metabolism

Sub-pathway: sulfite from sulfate
Step 2 of 3: Adenylyl-sulfate kinase, gene MET14, UniProt Q9HGF8, EC 2.7.1.25
  adenosine 5'-phosphosulfate + ATP = 3'-phosphoadenylyl sulfate + ADP + H(+) [RHEA:24152]
